Reaction: N(6)-methyl-L-lysyl(27)-[histone H3] + S-adenosyl-L-homocysteine = L-lysyl(27)-[histone H3] + S-adenosyl-L-methionine
Not balanced or not checked.
Compounds:
- N(6)-methyl-L-lysyl(27)-[histone H3] (MNXM1091106; rheaG:15544)
- S-adenosyl-L-homocysteine (MNXM1102167; chebi:57856), C14H20N6O5S, charge 0, SMILES NC1=NC=NC2=C1N=CN2[C@@H]1O[C@H](CSCC[C@H]([NH3+])C(=O)[O-])[C@@H](O)[C@H]1O
- L-lysyl(27)-[histone H3] (MNXM1091109; rheaG:15548)
- S-adenosyl-L-methionine (MNXM1363767; chebi:59789), C15H23N6O5S, charge 1, SMILES C[S+](CC[C@H]([NH3+])C(=O)[O-])C[C@H]1O[C@@H](N2C=NC3=C2N=CN=C3N)[C@H](O)[C@@H]1O

The same reaction in each source database:
- Rhea: L-lysyl(27)-[histone H3] + S-adenosyl-L-methionine = N(6)-methyl-L-lysyl(27)-[histone H3] + S-adenosyl-L-homocysteine + H(+)

Names: [histone H3]-lysine(27) N-methyltransferase
EC numbers: 2.1.1.369 ([histone H3]-lysine(27) N-methyltransferase)
Source identifiers: Rhea 60296
MetaNetX MNXR171480
